Relations of Homo sapiens TAMM41 in Comparative Toxicogenomics Database, through Pathway Commons

TAMM41 is affected by Copper [PMID 20971185]; aflatoxin B1 [PMID 27153756]; aristolochic acid A [PMID 33212167]; benzo[a]pyrene [PMID 27901495, 33278487]; bicalutamide [PMID 16631469]; copper(II) sulfate [PMID 19549813]; doxorubicin [PMID 26873546, 29803840]; isobutanol [PMID 29432896]; ivermectin [PMID 32959892]; paracetamol [PMID 25704631]; rotenone [PMID 29955902].